BTBD9 (BTB (POZ) domain containing 9)
Signalling relations curated in SPIKE. Organism: Homo sapiens.

Interacts with: CXXC1 (IP) [PMID 16713569]